Ppp3cb (MGI:MGI:107163)
GO-CAM causal activity model. Organism: Mus musculus.

Annotated activities:
- Ppp3cb acts causally upstream of or within lymphangiogenesis [genetic interaction: PMID 19233846]
- Ppp3cb acts causally upstream of or within T cell homeostasis (acts on population of T cell) [mutant phenotype: PMID 18097009]
- Ppp3cb acts causally upstream of or within response to cytokine (occurs in T cell) [mutant phenotype: PMID 18097009]
- Ppp3cb acts causally upstream of or within negative regulation of T cell mediated cytotoxicity [mutant phenotype: PMID 18097009]
- Ppp3cb acts causally upstream of or within locomotion involved in locomotory behavior [mutant phenotype: PMID 16648267]
- Ppp3cb acts causally upstream of or within protein dephosphorylation [mutant phenotype: PMID 12091710]
- Ppp3cb acts causally upstream of or within response to stress [mutant phenotype: PMID 16648267]
- Ppp3cb acts causally upstream of or within heart development [mutant phenotype: PMID 11904392]
- Ppp3cb acts causally upstream of or within regulation of gene expression (occurs in T cell; input Bcl2) [mutant phenotype: PMID 18097009]
- Ppp3cb acts causally upstream of or within T cell differentiation [mutant phenotype: PMID 12091710]
- Ppp3cb has protein serine/threonine phosphatase activity [direct assay: PMID 11904392]